Cld1p (UniProt N1P9W4) (part 4 of 13)

Organism: Saccharomyces cerevisiae S288C

Metabolites
CL(10:0/14:1(9Z)/18:0/22:1(11Z)); CL(10:0/14:1(9Z)/18:0/22:1(9Z)); CL(10:0/14:1(9Z)/18:0/24:0); CL(10:0/14:1(9Z)/18:0/24:1(11Z)); CL(10:0/14:1(9Z)/18:0/24:1(9Z)); CL(10:0/14:1(9Z)/18:0/26:0); CL(10:0/14:1(9Z)/18:0/26:1(11Z)); CL(10:0/14:1(9Z)/18:0/26:1(9Z)); CL(10:0/14:1(9Z)/18:0/28:0); CL(10:0/14:1(9Z)/18:0/28:1(11Z)); CL(10:0/14:1(9Z)/18:0/28:1(9Z)); CL(10:0/14:1(9Z)/18:0/30:0); CL(10:0/14:1(9Z)/18:1(11Z)/18:1(11Z)); CL(10:0/14:1(9Z)/18:1(11Z)/18:1(9Z)); CL(10:0/14:1(9Z)/18:1(11Z)/20:0); CL(10:0/14:1(9Z)/18:1(11Z)/20:1(11Z)); CL(10:0/14:1(9Z)/18:1(11Z)/20:1(13Z)); CL(10:0/14:1(9Z)/18:1(11Z)/22:0); CL(10:0/14:1(9Z)/18:1(11Z)/22:1(11Z)); CL(10:0/14:1(9Z)/18:1(11Z)/22:1(9Z)); CL(10:0/14:1(9Z)/18:1(11Z)/24:0); CL(10:0/14:1(9Z)/18:1(11Z)/24:1(11Z)); CL(10:0/14:1(9Z)/18:1(11Z)/24:1(9Z)); CL(10:0/14:1(9Z)/18:1(11Z)/26:0); CL(10:0/14:1(9Z)/18:1(11Z)/26:1(11Z)); CL(10:0/14:1(9Z)/18:1(11Z)/26:1(9Z)); CL(10:0/14:1(9Z)/18:1(11Z)/28:0); CL(10:0/14:1(9Z)/18:1(11Z)/28:1(11Z)); CL(10:0/14:1(9Z)/18:1(11Z)/28:1(9Z)); CL(10:0/14:1(9Z)/18:1(11Z)/30:0); CL(10:0/14:1(9Z)/18:1(9Z)/18:1(11Z)); CL(10:0/14:1(9Z)/18:1(9Z)/18:1(9Z)); CL(10:0/14:1(9Z)/18:1(9Z)/20:0); CL(10:0/14:1(9Z)/18:1(9Z)/20:1(11Z)); CL(10:0/14:1(9Z)/18:1(9Z)/20:1(13Z)); CL(10:0/14:1(9Z)/18:1(9Z)/22:0); CL(10:0/14:1(9Z)/18:1(9Z)/22:1(11Z)); CL(10:0/14:1(9Z)/18:1(9Z)/22:1(9Z)); CL(10:0/14:1(9Z)/18:1(9Z)/24:0); CL(10:0/14:1(9Z)/18:1(9Z)/24:1(11Z)); CL(10:0/14:1(9Z)/18:1(9Z)/24:1(9Z)); CL(10:0/14:1(9Z)/18:1(9Z)/26:0); CL(10:0/14:1(9Z)/18:1(9Z)/26:1(11Z)); CL(10:0/14:1(9Z)/18:1(9Z)/26:1(9Z)); CL(10:0/14:1(9Z)/18:1(9Z)/28:0); CL(10:0/14:1(9Z)/18:1(9Z)/28:1(11Z)); CL(10:0/14:1(9Z)/18:1(9Z)/28:1(9Z)); CL(10:0/14:1(9Z)/18:1(9Z)/30:0); CL(10:0/14:1(9Z)/20:0/20:0); CL(10:0/14:1(9Z)/20:0/20:1(11Z)); CL(10:0/14:1(9Z)/20:0/20:1(13Z)); CL(10:0/14:1(9Z)/20:0/22:0); CL(10:0/14:1(9Z)/20:0/22:1(11Z)); CL(10:0/14:1(9Z)/20:0/22:1(9Z)); CL(10:0/14:1(9Z)/20:0/24:0); CL(10:0/14:1(9Z)/20:0/24:1(11Z)); CL(10:0/14:1(9Z)/20:0/24:1(9Z)); CL(10:0/14:1(9Z)/20:0/26:0); CL(10:0/14:1(9Z)/20:0/26:1(11Z)); CL(10:0/14:1(9Z)/20:0/26:1(9Z)); CL(10:0/14:1(9Z)/20:0/28:0); CL(10:0/14:1(9Z)/20:0/28:1(11Z)); CL(10:0/14:1(9Z)/20:0/28:1(9Z)); CL(10:0/14:1(9Z)/20:1(11Z)/20:1(11Z)); CL(10:0/14:1(9Z)/20:1(11Z)/20:1(13Z)); CL(10:0/14:1(9Z)/20:1(11Z)/22:0); CL(10:0/14:1(9Z)/20:1(11Z)/22:1(11Z)); CL(10:0/14:1(9Z)/20:1(11Z)/22:1(9Z)); CL(10:0/14:1(9Z)/20:1(11Z)/24:0); CL(10:0/14:1(9Z)/20:1(11Z)/24:1(11Z)); CL(10:0/14:1(9Z)/20:1(11Z)/24:1(9Z)); CL(10:0/14:1(9Z)/20:1(11Z)/26:0); CL(10:0/14:1(9Z)/20:1(11Z)/26:1(11Z)); CL(10:0/14:1(9Z)/20:1(11Z)/26:1(9Z)); CL(10:0/14:1(9Z)/20:1(11Z)/28:0); CL(10:0/14:1(9Z)/20:1(11Z)/28:1(11Z)); CL(10:0/14:1(9Z)/20:1(11Z)/28:1(9Z)); CL(10:0/14:1(9Z)/20:1(13Z)/20:1(11Z)); CL(10:0/14:1(9Z)/20:1(13Z)/20:1(13Z)); CL(10:0/14:1(9Z)/20:1(13Z)/22:0); CL(10:0/14:1(9Z)/20:1(13Z)/22:1(11Z)); CL(10:0/14:1(9Z)/20:1(13Z)/22:1(9Z)); CL(10:0/14:1(9Z)/20:1(13Z)/24:0); CL(10:0/14:1(9Z)/20:1(13Z)/24:1(11Z)); CL(10:0/14:1(9Z)/20:1(13Z)/24:1(9Z)); CL(10:0/14:1(9Z)/20:1(13Z)/26:0); CL(10:0/14:1(9Z)/20:1(13Z)/26:1(11Z)); CL(10:0/14:1(9Z)/20:1(13Z)/26:1(9Z)); CL(10:0/14:1(9Z)/20:1(13Z)/28:0); CL(10:0/14:1(9Z)/20:1(13Z)/28:1(11Z)); CL(10:0/14:1(9Z)/20:1(13Z)/28:1(9Z)); CL(10:0/14:1(9Z)/22:0/22:0); CL(10:0/14:1(9Z)/22:0/22:1(11Z)); CL(10:0/14:1(9Z)/22:0/22:1(9Z)); CL(10:0/14:1(9Z)/22:0/24:0); CL(10:0/14:1(9Z)/22:0/24:1(11Z)); CL(10:0/14:1(9Z)/22:0/24:1(9Z)); CL(10:0/14:1(9Z)/22:0/26:0); CL(10:0/14:1(9Z)/22:0/26:1(11Z)); CL(10:0/14:1(9Z)/22:0/26:1(9Z)); CL(10:0/14:1(9Z)/22:1(11Z)/22:1(11Z)); CL(10:0/14:1(9Z)/22:1(11Z)/22:1(9Z)); CL(10:0/14:1(9Z)/22:1(11Z)/24:0); CL(10:0/14:1(9Z)/22:1(11Z)/24:1(11Z)); CL(10:0/14:1(9Z)/22:1(11Z)/24:1(9Z)); CL(10:0/14:1(9Z)/22:1(11Z)/26:0); CL(10:0/14:1(9Z)/22:1(11Z)/26:1(11Z)); CL(10:0/14:1(9Z)/22:1(11Z)/26:1(9Z)); CL(10:0/14:1(9Z)/22:1(9Z)/22:1(11Z)); CL(10:0/14:1(9Z)/22:1(9Z)/22:1(9Z)); CL(10:0/14:1(9Z)/22:1(9Z)/24:0); CL(10:0/14:1(9Z)/22:1(9Z)/24:1(11Z)); CL(10:0/14:1(9Z)/22:1(9Z)/24:1(9Z)); CL(10:0/14:1(9Z)/22:1(9Z)/26:0); CL(10:0/14:1(9Z)/22:1(9Z)/26:1(11Z)); CL(10:0/14:1(9Z)/22:1(9Z)/26:1(9Z)); CL(10:0/14:1(9Z)/23:1(11Z)/23:1(11Z)); CL(10:0/14:1(9Z)/23:1(11Z)/23:1(9Z)); CL(10:0/14:1(9Z)/23:1(11Z)/25:0); CL(10:0/14:1(9Z)/23:1(11Z)/25:1(11Z)); CL(10:0/14:1(9Z)/23:1(11Z)/25:1(9Z)); CL(10:0/14:1(9Z)/23:1(9Z)/23:1(11Z)); CL(10:0/14:1(9Z)/23:1(9Z)/23:1(9Z)); CL(10:0/14:1(9Z)/23:1(9Z)/25:0); CL(10:0/14:1(9Z)/23:1(9Z)/25:1(11Z)); CL(10:0/14:1(9Z)/23:1(9Z)/25:1(9Z)); CL(10:0/14:1(9Z)/24:0/24:0); CL(10:0/14:1(9Z)/24:1(11Z)/24:0); CL(10:0/14:1(9Z)/24:1(11Z)/24:1(11Z)); CL(10:0/14:1(9Z)/24:1(11Z)/24:1(9Z)); CL(10:0/14:1(9Z)/24:1(9Z)/24:0); CL(10:0/14:1(9Z)/24:1(9Z)/24:1(11Z)); CL(10:0/14:1(9Z)/24:1(9Z)/24:1(9Z)); CL(10:0/15:0/15:0/18:0); CL(10:0/15:0/15:0/20:0); CL(10:0/15:0/15:0/20:1(11Z)); CL(10:0/15:0/15:0/20:1(13Z)); CL(10:0/15:0/15:0/22:0); CL(10:0/15:0/15:0/22:1(11Z)); CL(10:0/15:0/15:0/22:1(9Z)); CL(10:0/15:0/15:0/24:0); CL(10:0/15:0/15:0/24:1(11Z)); CL(10:0/15:0/15:0/24:1(9Z)); CL(10:0/15:0/15:0/26:0); CL(10:0/15:0/15:0/26:1(11Z)); CL(10:0/15:0/15:0/26:1(9Z)); CL(10:0/15:0/15:0/28:0); CL(10:0/15:0/15:0/28:1(11Z)); CL(10:0/15:0/15:0/28:1(9Z)); CL(10:0/15:0/15:0/30:0); CL(10:0/15:0/15:1(11Z)/20:0); CL(10:0/15:0/15:1(11Z)/20:1(11Z)); CL(10:0/15:0/15:1(11Z)/20:1(13Z)); CL(10:0/15:0/15:1(11Z)/22:0); CL(10:0/15:0/15:1(11Z)/22:1(11Z)); CL(10:0/15:0/15:1(11Z)/22:1(9Z)); CL(10:0/15:0/15:1(11Z)/24:0); CL(10:0/15:0/15:1(11Z)/24:1(11Z)); CL(10:0/15:0/15:1(11Z)/24:1(9Z)); CL(10:0/15:0/15:1(11Z)/26:0); CL(10:0/15:0/15:1(11Z)/26:1(11Z)); CL(10:0/15:0/15:1(11Z)/26:1(9Z)); CL(10:0/15:0/15:1(11Z)/28:0); CL(10:0/15:0/15:1(11Z)/28:1(11Z)); CL(10:0/15:0/15:1(11Z)/28:1(9Z)); CL(10:0/15:0/15:1(11Z)/30:0); CL(10:0/15:0/15:1(9Z)/20:0); CL(10:0/15:0/15:1(9Z)/20:1(11Z)); CL(10:0/15:0/15:1(9Z)/20:1(13Z)); CL(10:0/15:0/15:1(9Z)/22:0); CL(10:0/15:0/15:1(9Z)/22:1(11Z)); CL(10:0/15:0/15:1(9Z)/22:1(9Z)); CL(10:0/15:0/15:1(9Z)/24:0); CL(10:0/15:0/15:1(9Z)/24:1(11Z)); CL(10:0/15:0/15:1(9Z)/24:1(9Z)); CL(10:0/15:0/15:1(9Z)/26:0); CL(10:0/15:0/15:1(9Z)/26:1(11Z)); CL(10:0/15:0/15:1(9Z)/26:1(9Z)); CL(10:0/15:0/15:1(9Z)/28:0); CL(10:0/15:0/15:1(9Z)/28:1(11Z)); CL(10:0/15:0/15:1(9Z)/28:1(9Z)); CL(10:0/15:0/15:1(9Z)/30:0); CL(10:0/15:0/16:0/23:1(11Z)); CL(10:0/15:0/16:0/23:1(9Z)); CL(10:0/15:0/16:0/25:0); CL(10:0/15:0/16:0/25:1(11Z)); CL(10:0/15:0/16:0/25:1(9Z)); CL(10:0/15:0/16:0/27:0); CL(10:0/15:0/16:0/27:1(11Z)); CL(10:0/15:0/16:0/27:1(9Z)); CL(10:0/15:0/16:0/29:0); CL(10:0/15:0/16:1(11Z)/23:1(11Z)); CL(10:0/15:0/16:1(11Z)/23:1(9Z)); CL(10:0/15:0/16:1(11Z)/25:0); CL(10:0/15:0/16:1(11Z)/25:1(11Z)); CL(10:0/15:0/16:1(11Z)/25:1(9Z)); CL(10:0/15:0/16:1(11Z)/27:0); CL(10:0/15:0/16:1(11Z)/27:1(11Z)); CL(10:0/15:0/16:1(11Z)/27:1(9Z)); CL(10:0/15:0/16:1(11Z)/29:0); CL(10:0/15:0/16:1(9Z)/23:1(11Z)); CL(10:0/15:0/16:1(9Z)/23:1(9Z)); CL(10:0/15:0/16:1(9Z)/25:0); CL(10:0/15:0/16:1(9Z)/25:1(11Z)); CL(10:0/15:0/16:1(9Z)/25:1(9Z)); CL(10:0/15:0/16:1(9Z)/27:0); CL(10:0/15:0/16:1(9Z)/27:1(11Z)); CL(10:0/15:0/16:1(9Z)/27:1(9Z)); CL(10:0/15:0/16:1(9Z)/29:0); CL(10:0/15:0/18:0/23:1(11Z)); CL(10:0/15:0/18:0/23:1(9Z)); CL(10:0/15:0/18:0/25:0); CL(10:0/15:0/18:0/25:1(11Z)); CL(10:0/15:0/18:0/25:1(9Z)); CL(10:0/15:0/18:0/27:0); CL(10:0/15:0/18:0/27:1(11Z)); CL(10:0/15:0/18:0/27:1(9Z)); CL(10:0/15:0/18:0/29:0); CL(10:0/15:0/18:1(11Z)/23:1(11Z)); CL(10:0/15:0/18:1(11Z)/23:1(9Z)); CL(10:0/15:0/18:1(11Z)/25:0); CL(10:0/15:0/18:1(11Z)/25:1(11Z)); CL(10:0/15:0/18:1(11Z)/25:1(9Z)); CL(10:0/15:0/18:1(11Z)/27:0); CL(10:0/15:0/18:1(11Z)/27:1(11Z)); CL(10:0/15:0/18:1(11Z)/27:1(9Z)); CL(10:0/15:0/18:1(11Z)/29:0); CL(10:0/15:0/18:1(9Z)/23:1(11Z)); CL(10:0/15:0/18:1(9Z)/23:1(9Z)); CL(10:0/15:0/18:1(9Z)/25:0); CL(10:0/15:0/18:1(9Z)/25:1(11Z)); CL(10:0/15:0/18:1(9Z)/25:1(9Z)); CL(10:0/15:0/18:1(9Z)/27:0); CL(10:0/15:0/18:1(9Z)/27:1(11Z)); CL(10:0/15:0/18:1(9Z)/27:1(9Z)); CL(10:0/15:0/18:1(9Z)/29:0); CL(10:0/15:0/20:0/23:1(11Z)); CL(10:0/15:0/20:0/23:1(9Z)); CL(10:0/15:0/20:0/25:0); CL(10:0/15:0/20:0/25:1(11Z)); CL(10:0/15:0/20:0/25:1(9Z)); CL(10:0/15:0/20:0/27:0); CL(10:0/15:0/20:0/27:1(11Z)); CL(10:0/15:0/20:0/27:1(9Z)); CL(10:0/15:0/20:1(11Z)/23:1(11Z)); CL(10:0/15:0/20:1(11Z)/23:1(9Z)); CL(10:0/15:0/20:1(11Z)/25:0); CL(10:0/15:0/20:1(11Z)/25:1(11Z)); CL(10:0/15:0/20:1(11Z)/25:1(9Z)); CL(10:0/15:0/20:1(11Z)/27:0); CL(10:0/15:0/20:1(11Z)/27:1(11Z)); CL(10:0/15:0/20:1(11Z)/27:1(9Z)); CL(10:0/15:0/20:1(13Z)/23:1(11Z)); CL(10:0/15:0/20:1(13Z)/23:1(9Z)); CL(10:0/15:0/20:1(13Z)/25:0); CL(10:0/15:0/20:1(13Z)/25:1(11Z)); CL(10:0/15:0/20:1(13Z)/25:1(9Z)); CL(10:0/15:0/20:1(13Z)/27:0); CL(10:0/15:0/20:1(13Z)/27:1(11Z)); CL(10:0/15:0/20:1(13Z)/27:1(9Z)); CL(10:0/15:0/22:0/23:1(11Z)); CL(10:0/15:0/22:0/23:1(9Z)); CL(10:0/15:0/22:0/25:0); CL(10:0/15:0/22:0/25:1(11Z)); CL(10:0/15:0/22:0/25:1(9Z)); CL(10:0/15:0/22:1(11Z)/23:1(11Z)); CL(10:0/15:0/22:1(11Z)/23:1(9Z)); CL(10:0/15:0/22:1(11Z)/25:0); CL(10:0/15:0/22:1(11Z)/25:1(11Z)); CL(10:0/15:0/22:1(11Z)/25:1(9Z)); CL(10:0/15:0/22:1(9Z)/23:1(11Z)); CL(10:0/15:0/22:1(9Z)/23:1(9Z)); CL(10:0/15:0/22:1(9Z)/25:0); CL(10:0/15:0/22:1(9Z)/25:1(11Z)); CL(10:0/15:0/22:1(9Z)/25:1(9Z)); CL(10:0/15:0/23:1(11Z)/24:0); CL(10:0/15:0/23:1(11Z)/24:1(11Z)); CL(10:0/15:0/23:1(11Z)/24:1(9Z)); CL(10:0/15:0/23:1(9Z)/24:0); CL(10:0/15:0/23:1(9Z)/24:1(11Z)); CL(10:0/15:0/23:1(9Z)/24:1(9Z)); CL(10:0/15:1(11Z)/15:1(11Z)/20:0); CL(10:0/15:1(11Z)/15:1(11Z)/20:1(11Z)); CL(10:0/15:1(11Z)/15:1(11Z)/20:1(13Z)); CL(10:0/15:1(11Z)/15:1(11Z)/22:0); CL(10:0/15:1(11Z)/15:1(11Z)/22:1(11Z)); CL(10:0/15:1(11Z)/15:1(11Z)/22:1(9Z)); CL(10:0/15:1(11Z)/15:1(11Z)/24:0); CL(10:0/15:1(11Z)/15:1(11Z)/24:1(11Z)); CL(10:0/15:1(11Z)/15:1(11Z)/24:1(9Z)); CL(10:0/15:1(11Z)/15:1(11Z)/26:0); CL(10:0/15:1(11Z)/15:1(11Z)/26:1(11Z)); CL(10:0/15:1(11Z)/15:1(11Z)/26:1(9Z)); CL(10:0/15:1(11Z)/15:1(11Z)/28:0); CL(10:0/15:1(11Z)/15:1(11Z)/28:1(11Z)); CL(10:0/15:1(11Z)/15:1(11Z)/28:1(9Z)); CL(10:0/15:1(11Z)/15:1(11Z)/30:0); CL(10:0/15:1(11Z)/15:1(9Z)/20:0); CL(10:0/15:1(11Z)/15:1(9Z)/20:1(11Z)); CL(10:0/15:1(11Z)/15:1(9Z)/20:1(13Z)); CL(10:0/15:1(11Z)/15:1(9Z)/22:0); CL(10:0/15:1(11Z)/15:1(9Z)/22:1(11Z)); CL(10:0/15:1(11Z)/15:1(9Z)/22:1(9Z)); CL(10:0/15:1(11Z)/15:1(9Z)/24:0); CL(10:0/15:1(11Z)/15:1(9Z)/24:1(11Z)); CL(10:0/15:1(11Z)/15:1(9Z)/24:1(9Z)); CL(10:0/15:1(11Z)/15:1(9Z)/26:0); CL(10:0/15:1(11Z)/15:1(9Z)/26:1(11Z)); CL(10:0/15:1(11Z)/15:1(9Z)/26:1(9Z)); CL(10:0/15:1(11Z)/15:1(9Z)/28:0); CL(10:0/15:1(11Z)/15:1(9Z)/28:1(11Z)); CL(10:0/15:1(11Z)/15:1(9Z)/28:1(9Z)); CL(10:0/15:1(11Z)/15:1(9Z)/30:0); CL(10:0/15:1(11Z)/16:0/23:1(11Z)); CL(10:0/15:1(11Z)/16:0/23:1(9Z)); CL(10:0/15:1(11Z)/16:0/25:0); CL(10:0/15:1(11Z)/16:0/25:1(11Z)); CL(10:0/15:1(11Z)/16:0/25:1(9Z)); CL(10:0/15:1(11Z)/16:0/27:0); CL(10:0/15:1(11Z)/16:0/27:1(11Z)); CL(10:0/15:1(11Z)/16:0/27:1(9Z)); CL(10:0/15:1(11Z)/16:0/29:0); CL(10:0/15:1(11Z)/16:1(11Z)/23:1(11Z)); CL(10:0/15:1(11Z)/16:1(11Z)/23:1(9Z)); CL(10:0/15:1(11Z)/16:1(11Z)/25:0); CL(10:0/15:1(11Z)/16:1(11Z)/25:1(11Z)); CL(10:0/15:1(11Z)/16:1(11Z)/25:1(9Z)); CL(10:0/15:1(11Z)/16:1(11Z)/27:0); CL(10:0/15:1(11Z)/16:1(11Z)/27:1(11Z)); CL(10:0/15:1(11Z)/16:1(11Z)/27:1(9Z)); CL(10:0/15:1(11Z)/16:1(11Z)/29:0); CL(10:0/15:1(11Z)/16:1(9Z)/23:1(11Z)); CL(10:0/15:1(11Z)/16:1(9Z)/23:1(9Z)); CL(10:0/15:1(11Z)/16:1(9Z)/25:0); CL(10:0/15:1(11Z)/16:1(9Z)/25:1(11Z)); CL(10:0/15:1(11Z)/16:1(9Z)/25:1(9Z)); CL(10:0/15:1(11Z)/16:1(9Z)/27:0); CL(10:0/15:1(11Z)/16:1(9Z)/27:1(11Z)); CL(10:0/15:1(11Z)/16:1(9Z)/27:1(9Z)); CL(10:0/15:1(11Z)/16:1(9Z)/29:0); CL(10:0/15:1(11Z)/18:0/23:1(11Z)); CL(10:0/15:1(11Z)/18:0/23:1(9Z)); CL(10:0/15:1(11Z)/18:0/25:0); CL(10:0/15:1(11Z)/18:0/25:1(11Z)); CL(10:0/15:1(11Z)/18:0/25:1(9Z)); CL(10:0/15:1(11Z)/18:0/27:0); CL(10:0/15:1(11Z)/18:0/27:1(11Z)); CL(10:0/15:1(11Z)/18:0/27:1(9Z)); CL(10:0/15:1(11Z)/18:0/29:0); CL(10:0/15:1(11Z)/18:1(11Z)/23:1(11Z)); CL(10:0/15:1(11Z)/18:1(11Z)/23:1(9Z)); CL(10:0/15:1(11Z)/18:1(11Z)/25:0); CL(10:0/15:1(11Z)/18:1(11Z)/25:1(11Z)); CL(10:0/15:1(11Z)/18:1(11Z)/25:1(9Z)); CL(10:0/15:1(11Z)/18:1(11Z)/27:0); CL(10:0/15:1(11Z)/18:1(11Z)/27:1(11Z)); CL(10:0/15:1(11Z)/18:1(11Z)/27:1(9Z)); CL(10:0/15:1(11Z)/18:1(11Z)/29:0); CL(10:0/15:1(11Z)/18:1(9Z)/23:1(11Z)); CL(10:0/15:1(11Z)/18:1(9Z)/23:1(9Z)); CL(10:0/15:1(11Z)/18:1(9Z)/25:0); CL(10:0/15:1(11Z)/18:1(9Z)/25:1(11Z)); CL(10:0/15:1(11Z)/18:1(9Z)/25:1(9Z)); CL(10:0/15:1(11Z)/18:1(9Z)/27:0); CL(10:0/15:1(11Z)/18:1(9Z)/27:1(11Z)); CL(10:0/15:1(11Z)/18:1(9Z)/27:1(9Z)); CL(10:0/15:1(11Z)/18:1(9Z)/29:0); CL(10:0/15:1(11Z)/20:0/23:1(11Z)); CL(10:0/15:1(11Z)/20:0/23:1(9Z)); CL(10:0/15:1(11Z)/20:0/25:0); CL(10:0/15:1(11Z)/20:0/25:1(11Z)); CL(10:0/15:1(11Z)/20:0/25:1(9Z)); CL(10:0/15:1(11Z)/20:0/27:0); CL(10:0/15:1(11Z)/20:0/27:1(11Z)); CL(10:0/15:1(11Z)/20:0/27:1(9Z)); CL(10:0/15:1(11Z)/20:1(11Z)/23:1(11Z)); CL(10:0/15:1(11Z)/20:1(11Z)/23:1(9Z)); CL(10:0/15:1(11Z)/20:1(11Z)/25:0); CL(10:0/15:1(11Z)/20:1(11Z)/25:1(11Z)); CL(10:0/15:1(11Z)/20:1(11Z)/25:1(9Z)); CL(10:0/15:1(11Z)/20:1(11Z)/27:0); CL(10:0/15:1(11Z)/20:1(11Z)/27:1(11Z)); CL(10:0/15:1(11Z)/20:1(11Z)/27:1(9Z)); CL(10:0/15:1(11Z)/20:1(13Z)/23:1(11Z)); CL(10:0/15:1(11Z)/20:1(13Z)/23:1(9Z)); CL(10:0/15:1(11Z)/20:1(13Z)/25:0); CL(10:0/15:1(11Z)/20:1(13Z)/25:1(11Z)); CL(10:0/15:1(11Z)/20:1(13Z)/25:1(9Z)); CL(10:0/15:1(11Z)/20:1(13Z)/27:0); CL(10:0/15:1(11Z)/20:1(13Z)/27:1(11Z)); CL(10:0/15:1(11Z)/20:1(13Z)/27:1(9Z)); CL(10:0/15:1(11Z)/22:0/23:1(11Z)); CL(10:0/15:1(11Z)/22:0/23:1(9Z)); CL(10:0/15:1(11Z)/22:0/25:0); CL(10:0/15:1(11Z)/22:0/25:1(11Z)); CL(10:0/15:1(11Z)/22:0/25:1(9Z)); CL(10:0/15:1(11Z)/22:1(11Z)/23:1(11Z)); CL(10:0/15:1(11Z)/22:1(11Z)/23:1(9Z)); CL(10:0/15:1(11Z)/22:1(11Z)/25:0); CL(10:0/15:1(11Z)/22:1(11Z)/25:1(11Z)); CL(10:0/15:1(11Z)/22:1(11Z)/25:1(9Z)); CL(10:0/15:1(11Z)/22:1(9Z)/23:1(11Z)); CL(10:0/15:1(11Z)/22:1(9Z)/23:1(9Z)); CL(10:0/15:1(11Z)/22:1(9Z)/25:0); CL(10:0/15:1(11Z)/22:1(9Z)/25:1(11Z)); CL(10:0/15:1(11Z)/22:1(9Z)/25:1(9Z)); CL(10:0/15:1(11Z)/23:1(11Z)/24:0); CL(10:0/15:1(11Z)/23:1(11Z)/24:1(11Z)); CL(10:0/15:1(11Z)/23:1(11Z)/24:1(9Z)); CL(10:0/15:1(11Z)/23:1(9Z)/24:0); CL(10:0/15:1(11Z)/23:1(9Z)/24:1(11Z)); CL(10:0/15:1(11Z)/23:1(9Z)/24:1(9Z)); CL(10:0/15:1(9Z)/15:1(11Z)/20:0); CL(10:0/15:1(9Z)/15:1(11Z)/20:1(11Z)); CL(10:0/15:1(9Z)/15:1(11Z)/20:1(13Z)); CL(10:0/15:1(9Z)/15:1(11Z)/22:0); CL(10:0/15:1(9Z)/15:1(11Z)/22:1(11Z)); CL(10:0/15:1(9Z)/15:1(11Z)/22:1(9Z)); CL(10:0/15:1(9Z)/15:1(11Z)/24:0); CL(10:0/15:1(9Z)/15:1(11Z)/24:1(11Z)); CL(10:0/15:1(9Z)/15:1(11Z)/24:1(9Z)); CL(10:0/15:1(9Z)/15:1(11Z)/26:0); CL(10:0/15:1(9Z)/15:1(11Z)/26:1(11Z)); CL(10:0/15:1(9Z)/15:1(11Z)/26:1(9Z)); CL(10:0/15:1(9Z)/15:1(11Z)/28:0); CL(10:0/15:1(9Z)/15:1(11Z)/28:1(11Z)); CL(10:0/15:1(9Z)/15:1(11Z)/28:1(9Z)); CL(10:0/15:1(9Z)/15:1(11Z)/30:0); CL(10:0/15:1(9Z)/15:1(9Z)/20:0); CL(10:0/15:1(9Z)/15:1(9Z)/20:1(11Z)); CL(10:0/15:1(9Z)/15:1(9Z)/20:1(13Z)); CL(10:0/15:1(9Z)/15:1(9Z)/22:0); CL(10:0/15:1(9Z)/15:1(9Z)/22:1(11Z)); CL(10:0/15:1(9Z)/15:1(9Z)/22:1(9Z)); CL(10:0/15:1(9Z)/15:1(9Z)/24:0); CL(10:0/15:1(9Z)/15:1(9Z)/24:1(11Z)); CL(10:0/15:1(9Z)/15:1(9Z)/24:1(9Z)); CL(10:0/15:1(9Z)/15:1(9Z)/26:0); CL(10:0/15:1(9Z)/15:1(9Z)/26:1(11Z)); CL(10:0/15:1(9Z)/15:1(9Z)/26:1(9Z)); CL(10:0/15:1(9Z)/15:1(9Z)/28:0); CL(10:0/15:1(9Z)/15:1(9Z)/28:1(11Z)); CL(10:0/15:1(9Z)/15:1(9Z)/28:1(9Z)); CL(10:0/15:1(9Z)/15:1(9Z)/30:0); CL(10:0/15:1(9Z)/16:0/23:1(11Z)); CL(10:0/15:1(9Z)/16:0/23:1(9Z)); CL(10:0/15:1(9Z)/16:0/25:0); CL(10:0/15:1(9Z)/16:0/25:1(11Z)); CL(10:0/15:1(9Z)/16:0/25:1(9Z)); CL(10:0/15:1(9Z)/16:0/27:0); CL(10:0/15:1(9Z)/16:0/27:1(11Z)); CL(10:0/15:1(9Z)/16:0/27:1(9Z)); CL(10:0/15:1(9Z)/16:0/29:0); CL(10:0/15:1(9Z)/16:1(11Z)/23:1(11Z)); CL(10:0/15:1(9Z)/16:1(11Z)/23:1(9Z)); CL(10:0/15:1(9Z)/16:1(11Z)/25:0); CL(10:0/15:1(9Z)/16:1(11Z)/25:1(11Z)); CL(10:0/15:1(9Z)/16:1(11Z)/25:1(9Z)); CL(10:0/15:1(9Z)/16:1(11Z)/27:0); CL(10:0/15:1(9Z)/16:1(11Z)/27:1(11Z)); CL(10:0/15:1(9Z)/16:1(11Z)/27:1(9Z)); CL(10:0/15:1(9Z)/16:1(11Z)/29:0); CL(10:0/15:1(9Z)/16:1(9Z)/23:1(11Z)); CL(10:0/15:1(9Z)/16:1(9Z)/23:1(9Z)); CL(10:0/15:1(9Z)/16:1(9Z)/25:0); CL(10:0/15:1(9Z)/16:1(9Z)/25:1(11Z)); CL(10:0/15:1(9Z)/16:1(9Z)/25:1(9Z)); CL(10:0/15:1(9Z)/16:1(9Z)/27:0); CL(10:0/15:1(9Z)/16:1(9Z)/27:1(11Z)); CL(10:0/15:1(9Z)/16:1(9Z)/27:1(9Z)); CL(10:0/15:1(9Z)/16:1(9Z)/29:0); CL(10:0/15:1(9Z)/18:0/23:1(11Z)); CL(10:0/15:1(9Z)/18:0/23:1(9Z)); CL(10:0/15:1(9Z)/18:0/25:0); CL(10:0/15:1(9Z)/18:0/25:1(11Z)); CL(10:0/15:1(9Z)/18:0/25:1(9Z)); CL(10:0/15:1(9Z)/18:0/27:0); CL(10:0/15:1(9Z)/18:0/27:1(11Z)); CL(10:0/15:1(9Z)/18:0/27:1(9Z)); CL(10:0/15:1(9Z)/18:0/29:0); CL(10:0/15:1(9Z)/18:1(11Z)/23:1(11Z)); CL(10:0/15:1(9Z)/18:1(11Z)/23:1(9Z)); CL(10:0/15:1(9Z)/18:1(11Z)/25:0); CL(10:0/15:1(9Z)/18:1(11Z)/25:1(11Z)); CL(10:0/15:1(9Z)/18:1(11Z)/25:1(9Z)); CL(10:0/15:1(9Z)/18:1(11Z)/27:0); CL(10:0/15:1(9Z)/18:1(11Z)/27:1(11Z)); CL(10:0/15:1(9Z)/18:1(11Z)/27:1(9Z)); CL(10:0/15:1(9Z)/18:1(11Z)/29:0); CL(10:0/15:1(9Z)/18:1(9Z)/23:1(11Z)); CL(10:0/15:1(9Z)/18:1(9Z)/23:1(9Z)); CL(10:0/15:1(9Z)/18:1(9Z)/25:0); CL(10:0/15:1(9Z)/18:1(9Z)/25:1(11Z)); CL(10:0/15:1(9Z)/18:1(9Z)/25:1(9Z)); CL(10:0/15:1(9Z)/18:1(9Z)/27:0); CL(10:0/15:1(9Z)/18:1(9Z)/27:1(11Z)); CL(10:0/15:1(9Z)/18:1(9Z)/27:1(9Z)); CL(10:0/15:1(9Z)/18:1(9Z)/29:0); CL(10:0/15:1(9Z)/20:0/23:1(11Z)); CL(10:0/15:1(9Z)/20:0/23:1(9Z)); CL(10:0/15:1(9Z)/20:0/25:0); CL(10:0/15:1(9Z)/20:0/25:1(11Z)); CL(10:0/15:1(9Z)/20:0/25:1(9Z)); CL(10:0/15:1(9Z)/20:0/27:0); CL(10:0/15:1(9Z)/20:0/27:1(11Z)); CL(10:0/15:1(9Z)/20:0/27:1(9Z)); CL(10:0/15:1(9Z)/20:1(11Z)/23:1(11Z)); CL(10:0/15:1(9Z)/20:1(11Z)/23:1(9Z)); CL(10:0/15:1(9Z)/20:1(11Z)/25:0); CL(10:0/15:1(9Z)/20:1(11Z)/25:1(11Z)); CL(10:0/15:1(9Z)/20:1(11Z)/25:1(9Z)); CL(10:0/15:1(9Z)/20:1(11Z)/27:0); CL(10:0/15:1(9Z)/20:1(11Z)/27:1(11Z)); CL(10:0/15:1(9Z)/20:1(11Z)/27:1(9Z)); CL(10:0/15:1(9Z)/20:1(13Z)/23:1(11Z)); CL(10:0/15:1(9Z)/20:1(13Z)/23:1(9Z)); CL(10:0/15:1(9Z)/20:1(13Z)/25:0); CL(10:0/15:1(9Z)/20:1(13Z)/25:1(11Z)); CL(10:0/15:1(9Z)/20:1(13Z)/25:1(9Z)); CL(10:0/15:1(9Z)/20:1(13Z)/27:0); CL(10:0/15:1(9Z)/20:1(13Z)/27:1(11Z)); CL(10:0/15:1(9Z)/20:1(13Z)/27:1(9Z)); CL(10:0/15:1(9Z)/22:0/23:1(11Z)); CL(10:0/15:1(9Z)/22:0/23:1(9Z)); CL(10:0/15:1(9Z)/22:0/25:0); CL(10:0/15:1(9Z)/22:0/25:1(11Z)); CL(10:0/15:1(9Z)/22:0/25:1(9Z)); CL(10:0/15:1(9Z)/22:1(11Z)/23:1(11Z)); CL(10:0/15:1(9Z)/22:1(11Z)/23:1(9Z)); CL(10:0/15:1(9Z)/22:1(11Z)/25:0); CL(10:0/15:1(9Z)/22:1(11Z)/25:1(11Z)); CL(10:0/15:1(9Z)/22:1(11Z)/25:1(9Z)); CL(10:0/15:1(9Z)/22:1(9Z)/23:1(11Z)); CL(10:0/15:1(9Z)/22:1(9Z)/23:1(9Z)); CL(10:0/15:1(9Z)/22:1(9Z)/25:0); CL(10:0/15:1(9Z)/22:1(9Z)/25:1(11Z)); CL(10:0/15:1(9Z)/22:1(9Z)/25:1(9Z)); CL(10:0/15:1(9Z)/23:1(11Z)/24:0); CL(10:0/15:1(9Z)/23:1(11Z)/24:1(11Z)); CL(10:0/15:1(9Z)/23:1(11Z)/24:1(9Z)); CL(10:0/15:1(9Z)/23:1(9Z)/24:0); CL(10:0/15:1(9Z)/23:1(9Z)/24:1(11Z)); CL(10:0/15:1(9Z)/23:1(9Z)/24:1(9Z)); CL(10:0/16:0/16:0/16:0); CL(10:0/16:0/16:0/18:0); CL(10:0/16:0/16:0/18:1(11Z)); CL(10:0/16:0/16:0/18:1(9Z)); CL(10:0/16:0/16:0/20:0); CL(10:0/16:0/16:0/20:1(11Z)); CL(10:0/16:0/16:0/20:1(13Z)); CL(10:0/16:0/16:0/22:0); CL(10:0/16:0/16:0/22:1(11Z)); CL(10:0/16:0/16:0/22:1(9Z)); CL(10:0/16:0/16:0/24:0); CL(10:0/16:0/16:0/24:1(11Z)); CL(10:0/16:0/16:0/24:1(9Z)); CL(10:0/16:0/16:0/26:0); CL(10:0/16:0/16:0/26:1(11Z)); CL(10:0/16:0/16:0/26:1(9Z)); CL(10:0/16:0/16:0/28:0); CL(10:0/16:0/16:0/28:1(11Z)); CL(10:0/16:0/16:0/28:1(9Z)); CL(10:0/16:0/16:0/30:0); CL(10:0/16:0/16:1(11Z)/18:0); CL(10:0/16:0/16:1(11Z)/18:1(11Z)); CL(10:0/16:0/16:1(11Z)/18:1(9Z)); CL(10:0/16:0/16:1(11Z)/20:0); CL(10:0/16:0/16:1(11Z)/20:1(11Z)); CL(10:0/16:0/16:1(11Z)/20:1(13Z)); CL(10:0/16:0/16:1(11Z)/22:0); CL(10:0/16:0/16:1(11Z)/22:1(11Z)); CL(10:0/16:0/16:1(11Z)/22:1(9Z)); CL(10:0/16:0/16:1(11Z)/24:0); CL(10:0/16:0/16:1(11Z)/24:1(11Z)); CL(10:0/16:0/16:1(11Z)/24:1(9Z)); CL(10:0/16:0/16:1(11Z)/26:0); CL(10:0/16:0/16:1(11Z)/26:1(11Z)); CL(10:0/16:0/16:1(11Z)/26:1(9Z)); CL(10:0/16:0/16:1(11Z)/28:0); CL(10:0/16:0/16:1(11Z)/28:1(11Z)); CL(10:0/16:0/16:1(11Z)/28:1(9Z)); CL(10:0/16:0/16:1(11Z)/30:0); CL(10:0/16:0/16:1(9Z)/18:0); CL(10:0/16:0/16:1(9Z)/18:1(11Z)); CL(10:0/16:0/16:1(9Z)/18:1(9Z)); CL(10:0/16:0/16:1(9Z)/20:0); CL(10:0/16:0/16:1(9Z)/20:1(11Z)); CL(10:0/16:0/16:1(9Z)/20:1(13Z)); CL(10:0/16:0/16:1(9Z)/22:0); CL(10:0/16:0/16:1(9Z)/22:1(11Z)); CL(10:0/16:0/16:1(9Z)/22:1(9Z)); CL(10:0/16:0/16:1(9Z)/24:0); CL(10:0/16:0/16:1(9Z)/24:1(11Z)); CL(10:0/16:0/16:1(9Z)/24:1(9Z)); CL(10:0/16:0/16:1(9Z)/26:0); CL(10:0/16:0/16:1(9Z)/26:1(11Z)); CL(10:0/16:0/16:1(9Z)/26:1(9Z)); CL(10:0/16:0/16:1(9Z)/28:0); CL(10:0/16:0/16:1(9Z)/28:1(11Z)); CL(10:0/16:0/16:1(9Z)/28:1(9Z)); CL(10:0/16:0/16:1(9Z)/30:0); CL(10:0/16:0/18:0/18:0); CL(10:0/16:0/18:0/18:1(11Z)); CL(10:0/16:0/18:0/18:1(9Z)); CL(10:0/16:0/18:0/20:0); CL(10:0/16:0/18:0/20:1(11Z)); CL(10:0/16:0/18:0/20:1(13Z)); CL(10:0/16:0/18:0/22:0); CL(10:0/16:0/18:0/22:1(11Z)); CL(10:0/16:0/18:0/22:1(9Z)); CL(10:0/16:0/18:0/24:0); CL(10:0/16:0/18:0/24:1(11Z)); CL(10:0/16:0/18:0/24:1(9Z)); CL(10:0/16:0/18:0/26:0); CL(10:0/16:0/18:0/26:1(11Z)); CL(10:0/16:0/18:0/26:1(9Z)); CL(10:0/16:0/18:0/28:0); CL(10:0/16:0/18:0/28:1(11Z)); CL(10:0/16:0/18:0/28:1(9Z)); CL(10:0/16:0/18:1(11Z)/18:1(11Z)); CL(10:0/16:0/18:1(11Z)/18:1(9Z)); CL(10:0/16:0/18:1(11Z)/20:0); CL(10:0/16:0/18:1(11Z)/20:1(11Z)); CL(10:0/16:0/18:1(11Z)/20:1(13Z)); CL(10:0/16:0/18:1(11Z)/22:0); CL(10:0/16:0/18:1(11Z)/22:1(11Z)); CL(10:0/16:0/18:1(11Z)/22:1(9Z)); CL(10:0/16:0/18:1(11Z)/24:0); CL(10:0/16:0/18:1(11Z)/24:1(11Z)); CL(10:0/16:0/18:1(11Z)/24:1(9Z)); CL(10:0/16:0/18:1(11Z)/26:0); CL(10:0/16:0/18:1(11Z)/26:1(11Z)); CL(10:0/16:0/18:1(11Z)/26:1(9Z)); CL(10:0/16:0/18:1(11Z)/28:0); CL(10:0/16:0/18:1(11Z)/28:1(11Z)); CL(10:0/16:0/18:1(11Z)/28:1(9Z)); CL(10:0/16:0/18:1(9Z)/18:1(11Z)); CL(10:0/16:0/18:1(9Z)/18:1(9Z)); CL(10:0/16:0/18:1(9Z)/20:0); CL(10:0/16:0/18:1(9Z)/20:1(11Z)); CL(10:0/16:0/18:1(9Z)/20:1(13Z)); CL(10:0/16:0/18:1(9Z)/22:0); CL(10:0/16:0/18:1(9Z)/22:1(11Z)); CL(10:0/16:0/18:1(9Z)/22:1(9Z)); CL(10:0/16:0/18:1(9Z)/24:0); CL(10:0/16:0/18:1(9Z)/24:1(11Z)); CL(10:0/16:0/18:1(9Z)/24:1(9Z)); CL(10:0/16:0/18:1(9Z)/26:0); CL(10:0/16:0/18:1(9Z)/26:1(11Z)); CL(10:0/16:0/18:1(9Z)/26:1(9Z)); CL(10:0/16:0/18:1(9Z)/28:0); CL(10:0/16:0/18:1(9Z)/28:1(11Z)); CL(10:0/16:0/18:1(9Z)/28:1(9Z)); CL(10:0/16:0/20:0/20:0); CL(10:0/16:0/20:0/20:1(11Z)); CL(10:0/16:0/20:0/20:1(13Z)); CL(10:0/16:0/20:0/22:0); CL(10:0/16:0/20:0/22:1(11Z)); CL(10:0/16:0/20:0/22:1(9Z)); CL(10:0/16:0/20:0/24:0); CL(10:0/16:0/20:0/24:1(11Z)); CL(10:0/16:0/20:0/24:1(9Z)); CL(10:0/16:0/20:0/26:0); CL(10:0/16:0/20:0/26:1(11Z)); CL(10:0/16:0/20:0/26:1(9Z)); CL(10:0/16:0/20:1(11Z)/20:1(11Z)); CL(10:0/16:0/20:1(11Z)/20:1(13Z)); CL(10:0/16:0/20:1(11Z)/22:0); CL(10:0/16:0/20:1(11Z)/22:1(11Z)); CL(10:0/16:0/20:1(11Z)/22:1(9Z)); CL(10:0/16:0/20:1(11Z)/24:0); CL(10:0/16:0/20:1(11Z)/24:1(11Z)); CL(10:0/16:0/20:1(11Z)/24:1(9Z)); CL(10:0/16:0/20:1(11Z)/26:0); CL(10:0/16:0/20:1(11Z)/26:1(11Z)); CL(10:0/16:0/20:1(11Z)/26:1(9Z)); CL(10:0/16:0/20:1(13Z)/20:1(11Z)); CL(10:0/16:0/20:1(13Z)/20:1(13Z)); CL(10:0/16:0/20:1(13Z)/22:0); CL(10:0/16:0/20:1(13Z)/22:1(11Z))